EC 1.13.11.78: 2-amino-1-hydroxyethylphosphonate dioxygenase (glycine-forming) (BRENDA)
Synonyms: ALOHA_HF130_AEPn_1_06c, diiron oxygenase, phnZ
MetaCyc pathways: 2-aminoethylphosphonate degradation III

Protein in uncultured bacterium HF130_AEPn_1: phnZ (D0E8I5) [van Staalduinen 2014, Zhao 2017, Rajakovich 2019, Song 2022]
Reaction and mechanism in uncultured bacterium HF130_AEPn_1: (2-amino-1-hydroxyethyl)phosphonate + O2 = glycine + phosphate (the enzyme uses a diiron oxygenase mechanism for catabolism of organophosphonates. The fifth histidine that is conserved in the PhnZ subclade, H62, specifically interacts with the substrate 1-hydroxy, residue Y24 forms a transient ligand interaction at the dioxygen binding site of Fe2+. Residues Y24 and E27 mediate a unique induced-fit mechanism whereby E27 specifically recognizes the 2-amino group of the bound substrate and toggles the release of Y24 from the active site, thereby creating space for molecular oxygen to bind to the second Fe2+. The 2-amino group of (R)-2 triggers an induced-fit mechanism) [van Staalduinen 2014]; (2-amino-1-hydroxyethyl)phosphonate + O2 = glycine + phosphate (PhnZ oxidatively cleaves the highly stable C-P bond in Pn to produce phosphate. Quantum mechanics/molecular mechanics (QM/MM) calculations reveal that the mechanism of PhnZ consists of four consecutive steps: (1) rate-limiting alpha-H abstraction of Pn by FeIII-superoxo, (2) formation of FeIIIOOCalpha peroxide, (3) concerted O insertion into Calpha-P bond of organophosphonate initiated by inverse heterolytic O-O cleavage, and (4) phosphonate hydrolysis to glycine and phosphate. Inverse heterolytic O-O cleavage of FeIIIOOCalpha intermediate renders the distal O atom more oxidative to oxygenate organophosphonate than the homolytic O-O cleavage. The unusual inverse heterolytic O-O cleavage mode constitutes a third iron-mediated O-O activation scenario in nature, which is expected to have its broad occurrence in oxidative transformation involving heteroatoms of sulfur and phosphorus, possible enzymatic O-O cleavage mechanisms from FeIII/IIOOR(H) intermediates, and electronic structure of resting state and superoxo intermediates, overview) [Zhao 2017]
Natural substrates and products in uncultured bacterium HF130_AEPn_1: (2-amino-1-hydroxyethyl)phosphonate + O2 -> glycine + phosphate [van Staalduinen 2014, Zhao 2017, Rajakovich 2019, Song 2022]; the enzyme uses a di-iron oxygenase mechanism for catabolism of organophosphonates, overview [van Staalduinen 2014]
Substrates and products in uncultured bacterium HF130_AEPn_1: (2-amino-1-hydroxyethyl)phosphonate + O2 -> glycine + phosphate (enzyme PhnZ Is stereospecific for (R)-2-amino-1-hydroxyethylphosphonic acid) [van Staalduinen 2014]; substrate recognition mechanism, overview [van Staalduinen 2014]; (2-amino-1-hydroxyethyl)phosphonate + O2 -> glycine + phosphate (substrate binding structure) [Zhao 2017]
Metals and ions in uncultured bacterium HF130_AEPn_1: Fe2+ (required for catalysis, the enzyme uses a diiron oxygenase mechanism. Residue Y24 forms a transient ligand interaction at the dioxygen binding site of the two Fe2+. The first Fe ion is coordinated in a distorted octahedral geometry by Y24, H34, H58, D59, D161, and the bridging water. PhnZ ligates the second Fe2+ ion in an octahedral geometry through interactions with D59, H80, H104, and the bridging water. The second Fe is further coordinated in a bidentate fashion by the adjacent carboxylate and alpha-hydroxyl oxygens of L-tartrate) [van Staalduinen 2014]; Fe2+ (required and involvedin catalysis. PhnZ is a nonheme diiron oxygenase) [Zhao 2017]; Fe2+ (dependent on) [Rajakovich 2019]; Fe2+ (nonheme diiron oxygenase) [Song 2022]
KM in uncultured bacterium HF130_AEPn_1: kinetic analysis with substrate analogues, Michaelis-Menten kinetics [van Staalduinen 2014]; 0.017 mM for (2-amino-1-hydroxyethyl)phosphonate (pH 7.0, 25°C, recombinant wild-type enzyme) [van Staalduinen 2014]; 0.022 mM for (2-amino-1-hydroxyethyl)phosphonate (pH 7.0, 25°C, recombinant mutant Y24E) [van Staalduinen 2014]; 0.026 mM for (2-amino-1-hydroxyethyl)phosphonate (pH 7.0, 25°C, recombinant mutant Y24F) [van Staalduinen 2014]; 0.4 mM for (2-amino-1-hydroxyethyl)phosphonate (pH 7.0, 25°C, recombinant mutant H62A) [van Staalduinen 2014]; 0.6 mM for (2-amino-1-hydroxyethyl)phosphonate (pH 7.0, 25°C, recombinant mutant H80A) [van Staalduinen 2014]; 1.1 mM for (2-amino-1-hydroxyethyl)phosphonate (pH 7.0, 25°C, recombinant mutant E27A) [van Staalduinen 2014]
kcat in uncultured bacterium HF130_AEPn_1: 2 s-1 for (2-amino-1-hydroxyethyl)phosphonate (pH 7.0, 25°C, recombinant mutant H62A) [van Staalduinen 2014]; 3 s-1 for (2-amino-1-hydroxyethyl)phosphonate (pH 7.0, 25°C, recombinant mutant E27A) [van Staalduinen 2014]; 4 s-1 for (2-amino-1-hydroxyethyl)phosphonate (pH 7.0, 25°C, recombinant mutant H80A) [van Staalduinen 2014]; 8 s-1 for (2-amino-1-hydroxyethyl)phosphonate (pH 7.0, 25°C, recombinant mutant Y24E) [van Staalduinen 2014]; 11 s-1 for (2-amino-1-hydroxyethyl)phosphonate (pH 7.0, 25°C, recombinant wild-type enzyme) [van Staalduinen 2014]; 11 s-1 for (2-amino-1-hydroxyethyl)phosphonate (pH 7.0, 25°C, recombinant mutant Y24F) [van Staalduinen 2014]
kcat/KM in uncultured bacterium HF130_AEPn_1: 2.72 mM-1 s-1 for (2-amino-1-hydroxyethyl)phosphonate (pH 7.0, 25°C, recombinant mutant E27A) [van Staalduinen 2014]; 5 mM-1 s-1 for (2-amino-1-hydroxyethyl)phosphonate (pH 7.0, 25°C, recombinant mutant H62A) [van Staalduinen 2014]; 6.67 mM-1 s-1 for (2-amino-1-hydroxyethyl)phosphonate (pH 7.0, 25°C, recombinant mutant H80A) [van Staalduinen 2014]; 347.6 mM-1 s-1 for (2-amino-1-hydroxyethyl)phosphonate (pH 7.0, 25°C, recombinant wild-type enzyme) [van Staalduinen 2014]; 363.6 mM-1 s-1 for (2-amino-1-hydroxyethyl)phosphonate (pH 7.0, 25°C, recombinant mutant Y24E) [van Staalduinen 2014]; 423.1 mM-1 s-1 for (2-amino-1-hydroxyethyl)phosphonate (pH 7.0, 25°C, recombinant mutant Y24F) [van Staalduinen 2014]
Function in uncultured bacterium HF130_AEPn_1: evolution (enzyme PhnZ belongs to a large family of hydrolytic enzymes, the HD-phosphohydrolase superfamily, which comprises enzymes that use a strictly conserved His-Asp sequence motif to bind active site metal ions. Structural comparisons of PhnZ reveal an evolutionary connection between Fe(II)-dependent hydrolysis of phosphate esters and oxidative carbon-phosphorus or carbon-carbon bond cleavage, thus uniting the diverse chemistries that are found in the HD superfamily. PhnZ is a structural homologue of myo-inositol oxygenase and Fe(II)-dependent phosphohydrolases) [van Staalduinen 2014]; enzyme PhnZ has an active site containing two Fe ions coordinated by four histidines and two aspartates that is strikingly similar to the carbon-carbon bond cleaving enzyme, myo-inositol-oxygenase. The exception is residue Y24, which forms a transient ligand interaction at the dioxygen binding site of the second Fe2+. Structure comparisons and substrate binding structures, active site structure, detailed overview [van Staalduinen 2014]; physiological function (the enzymes PhnY and PhnZ comprise an oxidative catabolic pathway that enables marine bacteria to use 2-aminoethylphosphonic acid as a source of inorganic phosphate. PhnZ is notable for catalyzing the oxidative cleavage of a carbon-phosphorus bond using Fe(II) and dioxygen) [van Staalduinen 2014]; evolution (the enzyme is a member of the HD-domain protein superfamily) [Zhao 2017]; metabolism (combined with PhnY, which is a nonheme mononuclear 2-oxoglutarate-dependent dioxygenase to effect typical hydroxylation transformation of 2-amino-ethylphosphonic acid (2-AEP) to (R)-OH-AEP, the PhnY-PhnZ relay pathway affords aquatic and marine bacteria in Pi limited environments to utilize 2-AEP, the most abundant environmental 2-AEP, as the source of phosphate) [Zhao 2017]; physiological function (diiron oxygenase PhnZ catalyzes the catabolism of organophosphonate (R)-2-amino-1-hydroxyethylphosphonic to glycine and inorganic phosphate (Pi). In this organophosphonate catabolism way, PhnZ oxidatively cleaves the highly stable C-P bond in Pn to produce phosphate. The reaction affords aquatic and marine bacteria in phosphate-limited environments to utilize the most abundant environmental organophosphonate 2-amino-ethylphosphonic acid as source of phosphate) [Zhao 2017]
Variants in uncultured bacterium HF130_AEPn_1: D161A (site-directed mutagenesis, the mutant is inactive) [van Staalduinen 2014]; D59A (site-directed mutagenesis, the mutant is unstable) [van Staalduinen 2014]; H104A (site-directed mutagenesis, the mutant is inactive) [van Staalduinen 2014]; H34A (site-directed mutagenesis, the mutant is inactive) [van Staalduinen 2014]; H58A (site-directed mutagenesis, the mutant is inactive) [van Staalduinen 2014]; H80A (site-directed mutagenesis, the mutant shows 10fold reduced activity compared to the wild-type enzyme, reduced Fe-enzyme molar ratios exist in the variants H80A) [van Staalduinen 2014]
pH optimum in uncultured bacterium HF130_AEPn_1: 6.8-7 (assay at) [van Staalduinen 2014]
Temperature optimum in uncultured bacterium HF130_AEPn_1: 25 °C (assay at) [van Staalduinen 2014]
Crystal structure in uncultured bacterium HF130_AEPn_1: purified enzyme in complex with substrate (R)-2-amino-1-hydroxyethylphosphonate or with L-tartrate, derived from the crystallization buffer, hanging drop vapour diffusion method, mixing 0.005 ml of 16 mg/ml selenomethionine-labeled protein of enzyme in complex with L-tartrate in a solution containing 5% n-octyl-beta-D-glucoside with 0.005 ml of reservoir solution containing 2.4 M ammonium sulfate and 0.15 M potassium sodium L-tartrate, 5-7 days at room temperature, the substrate-complexed enzyme is crystallized by sitting drop vapour diffusion method by mixing of 0.001 ml of protein solution with 0.001 ml of reservoir solution containing 0.1 M Bis-Tris, pH 6.5 and 20% w/v PEG 5000 monomethyl ether, X-ray diffraction structure determination and analysis at 2.1 and 1.7 A resolution, respectively, molecular replacement and modeling [van Staalduinen 2014]
Cloning in uncultured bacterium HF130_AEPn_1: gene phnZ, DNA and amino acid sequence determination and analysis, sequence comparisons, recombinant expression of wild-type and mutant C-terminally His-tagged enzymes in Escherichia coli strain DL41(DE3) [van Staalduinen 2014]
Names used in uncultured bacterium HF130_AEPn_1: ALOHA_HF130_AEPn_1_06c [van Staalduinen 2014, Zhao 2017]; phnZ [van Staalduinen 2014, Zhao 2017, Rajakovich 2019, Song 2022]; diiron oxygenase [Zhao 2017]; (R)-1-hydroxy-2-aminoethylphosphonate oxygenase [Rajakovich 2019]

Protein in uncultured bacterium: phnZ (D0E8I5) [Woersdoerfer 2013]; studied in [Gama 2019]
Natural substrates and products in uncultured bacterium: (2-amino-1-hydroxyethyl)phosphonate + O2 -> glycine + phosphate [Woersdoerfer 2013]; (R)-(2-amino-1-hydroxyethyl)phosphonate + O2 -> glycine + phosphate [Gama 2019]
Metals and ions in uncultured bacterium: Iron (the enzyme contains 1.2 Fe per monomer, contains a dinuclear iron cluster. The mixed-valent FeII/FeIII state is the catalytically active cofactor form) [Woersdoerfer 2013]; Fe2+ (dependent on) [Gama 2019]
KM in uncultured bacterium: 0.063 mM for (R)-(2-amino-1-hydroxyethyl)phosphonate (wild type enzyme, at pH 7.0 and 25°C) [Gama 2019]; 0.235 mM for (R)-(2-amino-1-hydroxyethyl)phosphonate (mutant enzyme E27A, at pH 7.0 and 25°C) [Gama 2019]; 0.31 mM for (R)-(2-amino-1-hydroxyethyl)phosphonate (mutant enzyme H62A, at pH 7.0 and 25°C) [Gama 2019]; 0.566 mM for (R)-(2-amino-1-hydroxyethyl)phosphonate (mutant enzyme Y24F, at pH 7.0 and 25°C) [Gama 2019]
kcat in uncultured bacterium: 0.25 s-1 for (R)-(2-amino-1-hydroxyethyl)phosphonate (mutant enzyme E27A, at pH 7.0 and 25°C) [Gama 2019]; 0.34 s-1 for (R)-(2-amino-1-hydroxyethyl)phosphonate (mutant enzyme H62A, at pH 7.0 and 25°C) [Gama 2019]; 4.5 s-1 for (R)-(2-amino-1-hydroxyethyl)phosphonate (mutant enzyme Y24F, at pH 7.0 and 25°C) [Gama 2019]; 6.8 s-1 for (R)-(2-amino-1-hydroxyethyl)phosphonate (wild type enzyme, at pH 7.0 and 25°C) [Gama 2019]
kcat/KM in uncultured bacterium: 0.000106 mM-1 s-1 for (R)-(2-amino-1-hydroxyethyl)phosphonate (mutant enzyme E27A, at pH 7.0 and 25°C) [Gama 2019]; 1.1 mM-1 s-1 for (R)-(2-amino-1-hydroxyethyl)phosphonate (mutant enzyme H62A, at pH 7.0 and 25°C) [Gama 2019]; 7.9 mM-1 s-1 for (R)-(2-amino-1-hydroxyethyl)phosphonate (mutant enzyme Y24F, at pH 7.0 and 25°C) [Gama 2019]; 110 mM-1 s-1 for (R)-(2-amino-1-hydroxyethyl)phosphonate (wild type enzyme, at pH 7.0 and 25°C) [Gama 2019]
Variants in uncultured bacterium: E27A (active site variant with severely reduced catalytic efficiency compared to the wild type enzyme) [Gama 2019]; H62A (active site variant with strongly reduced catalytic efficiency compared to the wild type enzyme) [Gama 2019]; Y24F (active site variant with strongly reduced catalytic efficiency compared to the wild type enzyme) [Gama 2019]
pH optimum in uncultured bacterium: 7 [Gama 2019]
Cloning in uncultured bacterium: expressed in Escherichia coli BL21(DE3) cells [Woersdoerfer 2013]
Purification in uncultured bacterium: Ni2+-affinity chromatography [Woersdoerfer 2013]
Names used in uncultured bacterium: phnZ [Woersdoerfer 2013, Gama 2019]

Protein in Escherichia coli: studied in [McSorley 2012]
Natural substrates and products in Escherichia coli: (2-amino-1-hydroxyethyl)phosphonate + O2 -> glycine + phosphate [McSorley 2012]
Substrates and products in Escherichia coli: (+/-)-(2-amino-1-hydroxyethyl)phosphonate + O2 -> ? (50% conversion) [McSorley 2012]
Metals and ions in Escherichia coli: Ca2+ (partial activation compared to Fe2+) [McSorley 2012]; Co2+ (partial activation compared to Fe2+) [McSorley 2012]; Cu2+ (partial activation compared to Fe2+) [McSorley 2012]; Fe2+ (dependent on, contains 1.2 mol of iron per mole of enzyme) [McSorley 2012]; Fe3+ (partial activation compared to Fe2+) [McSorley 2012]; Mn2+ (partial activation compared to Fe2+) [McSorley 2012]; not influenced by Mg2+ [McSorley 2012]; Ni2+ (partial activation compared to Fe2+) [McSorley 2012]; Zn2+ (partial activation compared to Fe2+) [McSorley 2012]
Inhibitors (-) in Escherichia coli: EDTA [McSorley 2012]; Mg2+ [McSorley 2012]
Names used in Escherichia coli: phnZ [McSorley 2012]

Protein in uncultured bacterium HF130 AEPn 1: phnZ (D0E8I5) [Woersdoerfer 2013]
Natural substrates and products in uncultured bacterium HF130 AEPn 1: (2-amino-1-hydroxyethyl)phosphonate + O2 -> glycine + phosphate [Woersdoerfer 2013]

References:
[McSorley 2012] McSorley, F.R.; Wyatt, P.B.; Martinez, A.; DeLong, E.F.; Hove-Jensen, B.; Zechel, D.L. PhnY and PhnZ comprise a new oxidative pathway for enzymatic cleavage of a carbon-phosphorus bond (2012), J. Am. Chem. Soc., 134, 8364-8367.
[Woersdoerfer 2013] Woersdoerfer, B.; Lingaraju, M.; Yennawar, N.H.; Boal, A.K.; Krebs, C.; Bollinger, J.M.; Pandelia, M.E. Organophosphonate-degrading PhnZ reveals an emerging family of HD domain mixed-valent diiron oxygenases (2013), Proc. Natl. Acad. Sci. USA, 110, 18874-18879.
[van Staalduinen 2014] van Staalduinen, L.M.; McSorley, F.R.; Schiessl, K.; Seguin, J.; Wyatt, P.B.; Hammerschmidt, F.; Zechel, D.L.; Jia, Z. Crystal structure of PhnZ in complex with substrate reveals a di-iron oxygenase mechanism for catabolism of organophosphonates (2014), Proc. Natl. Acad. Sci. USA, 111, 5171-5176 .
[Zhao 2017] Zhao, C.; Chen, H. Mechanism of organophosphonate catabolism by diiron oxygenase PhnZ a third iron-mediated O-O activation scenario in nature (2017), ACS Catal., 7, 3521-3531 .
[Rajakovich 2019] Rajakovich, L.; Pandelia, M.; Mitchell, A.; Chang, W.; Zhang, B.; Boal, A.; Krebs, C.; Bollinger, J. A new microbial pathway for organophosphonate degradation catalyzed by two previously misannotated non-heme-iron oxygenases (2019), Biochemistry, 58, 1627-1647 .
[Song 2022] Song, X.; Liu, J.; Wang, B. Emergence of function from nonheme diiron oxygenases A quantum mechanical/molecular mechanical study of oxygen activation and organophosphonate catabolism mechanisms by PhnZ (2022), ACS Catal., 12, 2009-2022 .
[Gama 2019] Gama, S.R.; Lo, B.S.Y.; Seguin, J.; Pallitsch, K.; Hammerschmidt, F.; Zechel, D.L. C-H bond cleavage is rate-limiting for oxidative C-P bond cleavage by the mixed valence diiron-dependent oxygenase PhnZ (2019), Biochemistry, 58, 5271-5280 .